MNXR199853: reaction in the MetaNetX namespace

Reaction: pre-leporin C (MNXM1559755) + NADP(+) (MNXM5) = 4-hydroxy-3-[(2R,6E,8E)-2-methyldeca-6,8-dienoyl]-5-phenyl-1H-pyridin-2-one (MNXM1559756) + H(+) (MNXM1) + NADPH (MNXM738702)
Mass and charge balanced.
Compounds:
- pre-leporin C (MNXM1559755; metacycM:CPD-25619), C22H27NO3, charge 0, SMILES C/C=C/C=C/CCC[C@@H](C)C(O)C1=C(O)C(C2=CC=CC=C2)=CNC1=O
- NADP(+) (MNXM5; chebi:58349), C21H25N7O17P3, charge -3, SMILES NC(=O)C1=CC=C[N+]([C@@H]2O[C@H](COP(=O)([O-])OP(=O)([O-])OC[C@H]3O[C@@H](N4C=NC5=C4N=CN=C5N)[C@H](OP(=O)([O-])[O-])[C@@H]3O)[C@@H](O)[C@H]2O)=C1
- 4-hydroxy-3-[(2R,6E,8E)-2-methyldeca-6,8-dienoyl]-5-phenyl-1H-pyridin-2-one (MNXM1559756; metacycM:CPD-25620), C22H25NO3, charge 0, SMILES C/C=C/C=C/CCC[C@@H](C)C(=O)C1=C(O)C(C2=CC=CC=C2)=CNC1=O
- H(+) (MNXM1; mnx:PROTON), H, charge 1, SMILES [H+]
- NADPH (MNXM738702; chebi:57783), C21H26N7O17P3, charge -4, SMILES NC(=O)C1=CN([C@@H]2O[C@H](COP(=O)([O-])OP(=O)([O-])OC[C@H]3O[C@@H](N4C=NC5=C4N=CN=C5N)[C@H](OP(=O)([O-])[O-])[C@@H]3O)[C@@H](O)[C@H]2O)C=CC1
EC numbers: 1.1.1

The same reaction in each source database:
- MetaCyc RXN-23169: pre-leporin C + NADP+ <= 4-hydroxy-3-[(2R,6E,8E)-2-methyldeca-6,8-dienoyl]-5-phenyl-1H-pyridin-2-one + NADPH + H+
